Regulon: SEP3 regulon
Organism: Arabidopsis thaliana
Source: AGRIS AtRegNet
Regulator gene: AT1G24260, K-box region and MADS-box transcription factor family protein

Activated targets (11):
- AGL8 (AT5G60910), AGAMOUS-like 8: direct, Kaufmann et al. 2009, PMID 19385720
- PI (AT5G20240), K-box region and MADS-box transcription factor family protein: direct, Kaufmann et al. 2009, PMID 19385720
- SEP1 (AT5G15800), K-box region and MADS-box transcription factor family protein: direct, Kaufmann et al. 2009, PMID 19385720
- AGL15 (AT5G13790), AGAMOUS-like 15: direct, Kaufmann et al. 2009, PMID 19385720
- AG (AT4G18960), K-box region and MADS-box transcription factor family protein: direct, Kaufmann et al. 2009, PMID 19385720
- SHP1 (AT3G58780), K-box region and MADS-box transcription factor family protein: direct, Kaufmann et al. 2009, PMID 19385720
- AP3 (AT3G54340), K-box region and MADS-box transcription factor family protein: direct, Kaufmann et al. 2009, PMID 19385720
- SEP2 (AT3G02310), K-box region and MADS-box transcription factor family protein: direct, Kaufmann et al. 2009, PMID 19385720
- SHP2 (AT2G42830), K-box region and MADS-box transcription factor family protein: direct, Kaufmann et al. 2009, PMID 19385720
- AP1 (AT1G69120), K-box region and MADS-box transcription factor family protein: direct, Kaufmann et al. 2009, PMID 19385720
- SEP3 (AT1G24260), K-box region and MADS-box transcription factor family protein: direct

Repressed targets (4):
- AGL24 (AT4G24540), AGAMOUS-like 24: direct, Kaufmann et al. 2009, PMID 19385720
- AGL20 (AT2G45660), AGAMOUS-like 20: direct, Kaufmann et al. 2009, PMID 19385720
- SVP (AT2G22540), K-box region and MADS-box transcription factor family protein: direct, Kaufmann et al. 2009, PMID 19385720
- SEP4 (AT2G03710), K-box region and MADS-box transcription factor family protein: direct, Kaufmann et al. 2009, PMID 19385720
